Reaction: Und-PP-beta-D-GlcNAc-(1->4)-MurNAc-L-Ala-gamma-D-Glu-L-Lys-D-Ala (MNXM12369) + NH4(+) (MNXM729302) = Und-PP-beta-D-GlcNAc-(1->4)-MurNAc-L-Ala-gamma-D-iGln-L-Lys-D-Ala (MNXM12372) + H2O (WATER)
Mass and charge balanced.
Compounds:
- Und-PP-beta-D-GlcNAc-(1->4)-MurNAc-L-Ala-gamma-D-Glu-L-Lys-D-Ala (MNXM12369; metacycM:CPD-12304), C91H148N7O25P2, charge -3, SMILES CC(=O)N[C@H]1[C@H](O[C@H]2[C@H](O[C@H](C)C(=O)N[C@@H](C)C(=O)N[C@H](CCC(=O)N[C@@H](CCCC[NH3+])C(=O)N[C@H](C)C(=O)[O-])C(=O)[O-])[C@@H](NC(C)=O)[C@@H](OP(=O)([O-])OP(=O)([O-])OC/C=C(/C)CC/C=C(/C)CC/C=C(/C)CC/C=C(/C)CC/C=C(/C)CC/C=C(/C)CC/C=C(/C)CC/C=C(/C)CC/C=C(\C)CC/C=C(\C)CCC=C(C)C)O[C@@H]2CO)O[C@H](CO)[C@@H](O)[C@@H]1O
- NH4(+) (MNXM729302; chebi:28938), H4N, charge 1, SMILES [H][N+]([H])([H])[H]
- Und-PP-beta-D-GlcNAc-(1->4)-MurNAc-L-Ala-gamma-D-iGln-L-Lys-D-Ala (MNXM12372; metacycM:CPD-12305), C91H150N8O24P2, charge -2, SMILES CC(=O)N[C@H]1[C@H](O[C@H]2[C@H](O[C@H](C)C(=O)N[C@@H](C)C(=O)N[C@H](CCC(=O)N[C@@H](CCCC[NH3+])C(=O)N[C@H](C)C(=O)[O-])C(N)=O)[C@@H](NC(C)=O)[C@@H](OP(=O)([O-])OP(=O)([O-])OC/C=C(/C)CC/C=C(/C)CC/C=C(/C)CC/C=C(/C)CC/C=C(/C)CC/C=C(/C)CC/C=C(/C)CC/C=C(/C)CC/C=C(\C)CC/C=C(\C)CCC=C(C)C)O[C@@H]2CO)O[C@H](CO)[C@@H](O)[C@@H]1O
- H2O (WATER; mnx:WATER), H2O, charge 0, SMILES [H]O[H]

The same reaction in each source database:
- MetaCyc: Und-PP-beta-D-GlcNAc-(1->4)-MurNAc-L-Ala-gamma-D-Glu-L-Lys-D-Ala + ammonium => Und-PP-beta-D-GlcNAc-(1->4)-MurNAc-L-Ala-gamma-D-iGln-L-Lys-D-Ala + H2O
- ModelSEED: NH3 + N-acetylmuramoyl-L-alanyl-D-glutamyl-L-lysyl-D-alanine-diphosphoundecaprenyl-N-acetylglucosamine = H2O + GlcNAc-(1->4)-MurNAc(oyl-L-Ala-gamma-D-iGln-L-Lys-D-Ala)-diphosphoundecaprenol
- ModelSEED: NH4+ + N-acetylmuramoyl-L-alanyl-D-glutamyl-L-lysyl-D-alanine-diphosphoundecaprenyl-N-acetylglucosamine = H2O + GlcNAc-(1->4)-MurNAc(oyl-L-Ala-gamma-D-iGln-L-Lys-D-Ala)-diphosphoundecaprenol

Names: RXN-11345.c

Source identifiers: MetaCyc RXN-11345, ModelSEED rxn21656, ModelSEED rxn43521
MetaNetX MNXR116870
